adenosine ribonucleotides de novo biosynthesis
GO-CAM causal activity model. Organism: Saccharomyces cerevisiae S288C.

Activities in causal order:
1. adenylosuccinate synthase activity, enabled by ADE12 [automatically integrated combinatorial: GO_REF:0000123]
   L-aspartate(1-) + GTP(4-) + IMP(2-) => hydron + hydrogenphosphate + N(6)-(1,2-dicarboxylatoethyl)-AMP(4-) + GDP(3-) [GO_REF:0000123]
   occurs in: cytosol [GO_REF:0000123]
   part of: adenosine biosynthetic process [GO_REF:0000123]
   provides input for step 2 (ADE13 N6-(1,2-dicarboxyethyl)AMP AMP-lyase (fumarate-forming) activity) [automatically integrated combinatorial: GO_REF:0000123]
2. N6-(1,2-dicarboxyethyl)AMP AMP-lyase (fumarate-forming) activity, enabled by ADE13 [automatically integrated combinatorial: GO_REF:0000123]
   N(6)-(1,2-dicarboxylatoethyl)-AMP(4-) => fumarate(2-) + adenosine 5'-monophosphate(2-) [GO_REF:0000123]
   occurs in: cytosol [GO_REF:0000123]
   part of: adenosine biosynthetic process [GO_REF:0000123]
   provides input for step 4 (ADK1 AMP kinase activity) [automatically integrated combinatorial: GO_REF:0000123]; step 3 (ADK2 AMP kinase activity) [automatically integrated combinatorial: GO_REF:0000123]
3. AMP kinase activity, enabled by ADK2 [automatically integrated combinatorial: GO_REF:0000123]
   adenosine 5'-monophosphate(2-) + ATP(4-) => ADP(3-) [GO_REF:0000123]
   occurs in: cytosol [GO_REF:0000123]
   part of: adenosine biosynthetic process [GO_REF:0000123]
4. AMP kinase activity, enabled by ADK1 [automatically integrated combinatorial: GO_REF:0000123]
   ATP(4-) + adenosine 5'-monophosphate(2-) => ADP(3-) [GO_REF:0000123]
   occurs in: cytosol [GO_REF:0000123]
   part of: adenosine biosynthetic process [GO_REF:0000123]

Gene products: ADE12, ADE13, ADK1, ADK2